CD3D: pathway-derived functional interactions
Reactome functional interaction network. Organism: Homo sapiens.

- CD3D acts on [activation, catalysis, inhibition] PTPN11.
- CD3D acts on [activation, catalysis, same reaction] GRAP2, LAT, LCP2.
- CD3D acts on [activation, catalysis] PRKCQ.
- CD3D acts on [activation, same complex, shared input] CBL.
- CD3D acts on [activation, same reaction] ITK, VAV1.
- CD3D acts on [activation] DBNL, FYB1, IL2, IL2RA, IL2RB, IL2RG, JUN, MAP4K1, SHC1.
- CD3D acts on [catalysis] PLCG1.
- CD3D acts on and is acted on by [activation, catalysis] CSK, PAG1, PTPN6.
- CD3D acts on and is acted on by [activation, same reaction] CD28, CD80, CD86.
- CD3D acts on and is acted on by [catalysis, same complex, shared input] CD247, CD3E, CD3G, CD4, HLA-DPA1, HLA-DPB1, HLA-DQA1, HLA-DQA2, HLA-DQB1, HLA-DQB2, HLA-DRA, HLA-DRB1, HLA-DRB3, HLA-DRB4, HLA-DRB5, LCK, TRAC, TRAV19, TRAV29DV5, TRAV8-4, TRBC1, TRBV12-3, TRBV7-9, ZAP70.
- CD3D acts on and is inhibited (-) by [activation, inhibition, same complex, same reaction, shared input] JAK2.
- CD3D acts on and is inhibited (-) by [activation, inhibition, same reaction] IL12A, IL12B, IL12RB1, IL12RB2, TYK2.
- CD3D is acted on by [activation] GNB1, GNG2.
- CD3D is acted on by [catalysis] CD274, PDCD1, PDCD1LG2, PTPN22.
- CD3D is functionally linked, without direction, to [activation, catalysis, inhibition] PTPRC.
- CD3D is functionally linked, without direction, to [catalysis, inhibition] PTPRJ.
- CD3D is functionally linked, without direction, to [same complex, same reaction, shared input] FYN.
- CD3D is functionally linked, without direction, to [same complex, shared input] AAK1, ACTR2, ACTR3, AMPH, ARPC1A, ARPC2, ARPC3, ARPC4, ARPC5, B2M, BIN1, CD1A, CD1B, CD1C, CD1D, CD74, CD8A, CD8B, CLTA, CLTB, CLTC, CLTCL1, CTTN, DNAJC6, DNM2, EPS15, FCHO1, FCHO2, FNBP1, FNBP1L, GAK, GAPVD1, HIP1, HIP1R, HLA-A, HLA-B, HLA-C, HLA-DMA, HLA-DOA, HLA-E, HLA-F, HLA-G, HLA-H, HSPA8, ITSN1, NECAP1, OCRL, PACSIN2, PIK3C2A, RAB5A, REPS1, SGIP1, SH3BP2, SH3GL2, SLA2, SNX9, SYNJ1, SYNJ2, TRIP10, WASL.
- CD3D is functionally linked, without direction, to [same complex] TRAV3, TRB.
- CD3D is functionally linked, without direction, to [same reaction] MAPK8, STAT4, TBX21.
- CD3D is inhibited by (-) [inhibition, same complex, shared input] AP2A1, AP2A2, AP2B1, AP2M1, AP2S1.
- CD3D is inhibited by (-) [inhibition] CD101, GNAI1, GNAI2, GNAI3, GNAO1, GNAZ, RGS1.